Transcription activation (RNA-polymerase I and KAT2A/B) and inhibition (NuRD complex)
Organism: Homo sapiens. WikiPathways WP5565.
Classified as: disease pathway; transcription pathway; epilepsy

This pathway describes the transcription activation (RNA-polymerase I and KAT2A/B) and inhibition (NuRD complex)in general. These processes are involved in the Tessadori-Bicknell-van Haaften syndrome 3 (TEBINVAD) - for an overview of this syndrome see WP5575.

Steps of the pathway (the order is not curated; it follows the arrows of the diagram):
1. Histones (H2A (H2AC11), H2B, H3, H4 (H4C16)) leads to DNA (dashed line)
2. DNA leads to (H2A (H2AC11), H2B, H3, H4 (H4C16)) (dashed line)
3. RRN3 is converted to RRN3 [extracellular region] (inhibited by Cycloheximide; PMID 12015311)
4. SL1-Complex (TAF12:TAF1A:TAF1B:TBP:TAF1C:TAF1D complex) leads to rDNA promoter [extracellular region] (catalysed by UBTF [extracellular region]; PMID 11741541)
5. rDNA promoter [extracellular region] is converted to P (SL1-Complex:rDNA promoter:UBTF complex) (catalysed by MAPK3 [extracellular region]; PMID 11741541)
6. P (SL1-Complex:rDNA promoter:UBTF complex) leads to RNA-polymerase I complex (POLR1A:POLR1B:POLR1C:POLR1D complex) (requires RRN3 [extracellular region]; PMID 15970593)
7. RNA-polymerase I complex (POLR1A:POLR1B:POLR1C:POLR1D complex) leads to [Transcription activation] [extracellular region]
8. TBP [extracellular region] leads to Parkinson Disease, Late-Onset (PMID 10484774)
9. TBP [extracellular region] leads to Spinocerebellar Ataxia 17 (PMID 11448935)
10. TAF1D [extracellular region] leads to Autism Spectrum Disorder [extracellular region] (PMID 38153584)
11. KAT2A [extracellular region] leads to [Transcription activation] [extracellular region] (PMID 29211711)
12. KAT2B [extracellular region] binds EP300 (PMID 8945521)
13. KAT2B [extracellular region] binds CREBBP (PMID 8945521)
14. KAT2B [extracellular region] leads to [Transcription activation] [extracellular region] (PMID 8945521, 24361270)
15. KAT2B [extracellular region] leads to [Histone acetylation] (PMID 18400184)
16. EP300 leads to Chromosome 16p13.3 Deletion Syndrome, Proximal (PMID 15706485)
17. CREBBP leads to Chromosome 16p13.3 Deletion Syndrome, Proximal (PMID 15706485)
18. CREBBP leads to [Histone acetylation] (PMID 24361270)
19. ASF1A:ASF1B complex leads to CREBBP (PMID 24616510)
20. ASF1A:ASF1B complex is converted to P; P (ASF1B:ASF1A complex) (catalysed by TLK2; PMID 11470414)
21. P; P (ASF1B:ASF1A complex) leads to [Chromatin assembly] (PMID 20016786)
22. MAPK3 [extracellular region] leads to Epilepsy [extracellular region] (PMID 17662006)
23. MAPK3 [extracellular region] leads to Autism Spectrum Disorder [extracellular region] (PMID 39164108)
24. UBTF [extracellular region] binds rDNA promoter [extracellular region] (PMID 11741541)
25. UBTF [extracellular region] leads to Rare Syndromic Intellectual Disability [extracellular region] (PMID 29300972)
26. UBTF [extracellular region] leads to Neurodegeneration, Childhood-Onset, with Brain Atrophy [extracellular region] (PMID 28777933)
27. TLK2 leads to Intellectual Developmental Disorder, Autosomal Dominant 57 (PMID 29861108)
28. (PWWP2B, PWWP2A) inhibits NuRD complex (HDAC2:MTA2:CDK2AP1:CHD3:MBD3:HDAC1:MTA1:RBBP4:CHD4:GATAD2B:GATAD2A:MBD2 complex) (PMID 30228260)
29. NuRD complex (HDAC2:MTA2:CDK2AP1:CHD3:MBD3:HDAC1:MTA1:RBBP4:CHD4:GATAD2B:GATAD2A:MBD2 complex) leads to [Chromosome remodeling] (PMID 16428440)
30. H2AZ2:H2A.Z.2.2 (H2AZ2 variant) complex is converted to [Rapid chromatin exchanges] (catalysed by EP400:SRCAP complex; PMID 33073403)
31. MBD2 binds GATAD2B (PMID 16415179)
32. MBD2 binds GATAD2A (PMID 16415179)
33. GATAD2A inhibits [Transcription activation] [extracellular region] (requires GATAD2B; PMID 12183469, 16415179)
34. EP400:SRCAP complex leads to [Chromosome remodeling] (PMID 33073403)
35. H4 lysine 91 (H4C16) is converted to H4 lysine 91 (H4C16) (catalysed by KAT2A [extracellular region]; PMID 31542297)
36. H4 lysine 91 (H4C16) is converted to H4 lysine 91 (H4C16) (catalysed by SIRT7; PMID 31542297)

Also drawn, without a connecting line: Histone acetyltransferases (HAT) (HAT1, KAT2A, EP300, KAT2B, CREBBP, RBBP4); Histone H2A [extracellular region]; Histone H2B [extracellular region]; Histone H3 [extracellular region]; Histone H4 (H4C16) [extracellular region]; H2AB1 [extracellular region]; H2BC1 [extracellular region]; H3-3B [extracellular region]; H4C1 [extracellular region]; H2AC6 [extracellular region]; H2BC3 [extracellular region]; H3C12 [extracellular region]; H4C2 [extracellular region]; H2AC7 [extracellular region]; H2BC4 [extracellular region]; H3C13 [extracellular region]; H4C3 [extracellular region]; H2AC8 [extracellular region]; H2BC5 [extracellular region]; H4C4 [extracellular region]; H2AC14 [extracellular region]; H2BC9 [extracellular region]; H4C5 [extracellular region]; H2AC18 [extracellular region]; H2BC11 [extracellular region]; H4C6 [extracellular region]; H2AC20 [extracellular region]; H2BC12 [extracellular region]; H4C8 [extracellular region]; H2AJ [extracellular region]; H2BC12L [extracellular region]; H4C9 [extracellular region]; H2AX [extracellular region]; H2BC13 [extracellular region]; H4C11 [extracellular region]; H2AZ1 [extracellular region]; H2BC14 [extracellular region]; H4C12 [extracellular region]; H2AZ2 [extracellular region]; H2BC15 [extracellular region]; H4C13 [extracellular region]; H2BC17 [extracellular region]; H4C14 [extracellular region]; H2BC21 [extracellular region]; H4C15 [extracellular region]; H2BC26 [extracellular region]; H4C16 [extracellular region]

Gene products (84): H2AC11, H2B, H3, H4C16, SIRT7, EP400, PWWP2B, HDAC2, MTA2, SL1-Complex, POLR1A, CDK2AP1, CHD3, MBD3, HDAC1, RRN3, PWWP2A, MTA1, RBBP4, CHD4, H2BC5, H4C1, H2BC1, TAF12, H2AC14, EP300, HAT1, H2BC11, H4C13, H4C4, CREBBP, H2AJ, H2AC18, TLK2, H4C12, H2BC4, H4C3, H4C9, KAT2A, MAPK3, H4C15, H2AZ2, H2AC20, UBTF, H2AB1, TAF1A, H2AZ1, H2BC3, H3C12, TAF1B, H3C13, H2BC17, TBP, KAT2B, H4C5, H2BC12L, H2BC9, H3-3B, TAF1C, H2AC6, H2AC7, H4C14, H2BC26, H2BC12, H2BC15, TAF1D, H2BC21, H4C11, SRCAP, H2AX, H4C2, H2BC14, H4C6, H2AC8, ASF1A, ASF1B, H2BC13, H4C8, GATAD2B, GATAD2A, MBD2, POLR1B, POLR1C, POLR1D

Small molecules: DNA (ChEBI 4705), Cycloheximide (PubChem-compound 6197)

Linked pathways: Rapid chromatin exchanges; Chromatin assembly; Histone acetylation; Chromosome remodeling; Transcription activation
Diagram labels: Legend; Genes encoding histones involved in RNA-polymerase I promoter opening; Glutarylated; Glu; Phosphorylated; Nucleosome; Genes involved in RNA-polymerase I promoter opening
Literature for components:
- MAPK3: PMID 28249561
References:
- Tirode F et al. (1999) Reconstitution of the transcription factor TFIIH: assignment of functions for the three enzymatic subunits, XPB, XPD, and cdk7. Mol Cell. PMID 10024882
- Dodonova SO et al. (2020) Nucleosome-bound SOX2 and SOX11 structures elucidate pioneer factor function. Nature. PMID 32350470
- Zhou M et al. (2021) Structural basis of nucleosome dynamics modulation by histone variants H2A.B andÂ H2A.Z.2.2. EMBO J. PMID 33073403
- Fabregat A et al. (2017) Reactome pathway analysis: a high-performance in-memory approach. BMC Bioinformatics. PMID 28249561
- Reis LM et al. (2022) Novel Genetic Diagnoses in Septo-Optic Dysplasia. Genes (Basel). PMID 35885948
- Aldinger KA et al. (2019) Redefining the Etiologic Landscape of Cerebellar Malformations. Am J Hum Genet. PMID 31474318
- Stewart GS et al. (2007) RIDDLE immunodeficiency syndrome is linked to defects in 53BP1-mediated DNA damage signaling. Proc Natl Acad Sci U S A. PMID 17940005
- Liu Y et al. (2021) Cryo-EM structure of SETD2/Set2 methyltransferase bound to a nucleosome containing oncohistone mutations. Cell Discov. PMID 33972509
- Zou JX et al. (2007) ANCCA, an estrogen-regulated AAA+ ATPase coactivator for ERalpha, is required for coregulator occupancy and chromatin modification. Proc Natl Acad Sci U S A. PMID 17998543
- Bina R et al. (2020) De novo variants in SUPT16H cause neurodevelopmental disorders associated with corpus callosum abnormalities. J Med Genet. PMID 31924697
- Luscan A et al. (2014) Mutations in SETD2 cause a novel overgrowth condition. J Med Genet. PMID 24852293
- Binder MS et al. (2024) Reducing Filamin A Restores Cortical Synaptic Connectivity and Early Social Communication Following Cellular Mosaicism in Autism Spectrum Disorder Pathways. J Neurosci. PMID 39164108
- Wang Y et al. (2017) KAT2A coupled with the α-KGDH complex acts as a histone H3 succinyltransferase. Nature. PMID 29211711
- van Rij MC et al. (2018) Two novel cases expanding the phenotype of SETD2-related overgrowth syndrome. Am J Med Genet A. PMID 29681085
- Ganapathi M et al. (2019) Recessive Rare Variants in Deoxyhypusine Synthase, an Enzyme Involved in the Synthesis of Hypusine, Are Associated with a Neurodevelopmental Disorder. Am J Hum Genet. PMID 30661771
- Marzin P et al. (2019) SETD2 related overgrowth syndrome: Presentation of four new patients and review of the literature. Am J Med Genet C Semin Med Genet. PMID 31643139
- Zawerton A et al. (2019) De Novo SOX4 Variants Cause a Neurodevelopmental Disease Associated with Mild Dysmorphism. Am J Hum Genet. PMID 30661772
- Silljé HH et al. (2001) Identification of human Asf1 chromatin assembly factors as substrates of Tousled-like kinases. Curr Biol. PMID 11470414
- Le Guezennec X et al. (2006) MBD2/NuRD and MBD3/NuRD, two distinct complexes with different biochemical and functional properties. Mol Cell Biol. PMID 16428440
- Fantes J et al. (2003) Mutations in SOX2 cause anophthalmia. Nat Genet. PMID 12612584
- Scheidecker S et al. (2015) Mutations in TUBGCP4 alter microtubule organization viathe γ-tubulin ring complex in autosomal-recessive microcephaly with chorioretinopathy. Am J Hum Genet. PMID 25817018
- Devgan SS et al. (2011) Homozygous deficiency of ubiquitin-ligase ring-finger protein RNF168 mimics the radiosensitivity syndrome of ataxia-telangiectasia. Cell Death Differ. PMID 21394101
- Maruyama M et al. (2005) Differential roles for Sox15 and Sox2 in transcriptional control in mouse embryonic stem cells. J Biol Chem. PMID 15863505
- Stefanovsky VY et al. (2001) An immediate response of ribosomal transcription to growth factor stimulation in mammals is mediated by ERK phosphorylation of UBF. Mol Cell. PMID 11741541
- Plotnikov AN et al. (2014) Structural insights into acetylated-histone H4 recognition by the bromodomain-PHD finger module of human transcriptional coactivator CBP. Structure. PMID 24361270
- Brackertz M et al. (2006) p66alpha and p66beta of the Mi-2/NuRD complex mediate MBD2 and histone interaction. Nucleic Acids Res. PMID 16415179
- Ristic D et al. (2001) The architecture of the human Rad54-DNA complex provides evidence for protein translocation along DNA. Proc Natl Acad Sci U S A. PMID 11459989
- Hendrich B et al. (1998) Identification and characterization of a family of mammalian methyl-CpG binding proteins. Mol Cell Biol. PMID 9774669
- Dejmek J et al. (2009) DNA-dependent protein kinase (DNA-PK)-dependent cisplatin-induced loss of nucleolar facilitator of chromatin transcription (FACT) and regulation of cisplatin sensitivity by DNA-PK and FACT. Mol Cancer Res. PMID 19372586
- Meng L et al. (2021) MED27 Variants Cause Developmental Delay, Dystonia, and Cerebellar Hypoplasia. Ann Neurol. PMID 33443317
- Machwe A et al. (2004) TRF2 recruits the Werner syndrome (WRN) exonuclease for processing of telomeric DNA. Oncogene. PMID 14712220
- Tsurusaki Y et al. (2014) De novo SOX11 mutations cause Coffin-Siris syndrome. Nat Commun. PMID 24886874
- Machida S et al. (2014) Nap1 stimulates homologous recombination by RAD51 and RAD54 in higher-ordered chromatin containing histone H1. Sci Rep. PMID 24798879
- O'Roak BJ et al. (2012) Sporadic autism exomes reveal a highly interconnected protein network of de novo mutations. Nature. PMID 22495309
- D'Antoni S et al. (2004) Altered replication timing of the HIRA/Tuple1 locus in the DiGeorge and Velocardiofacial syndromes. Gene. PMID 15177686
- Rabin R et al. (2020) Genotype-phenotype correlation at codon 1740 of SETD2. Am J Med Genet A. PMID 32710489
- Smol T et al. (2020) Neurodevelopmental phenotype associated with CHD8-SUPT16H duplication. Neurogenetics. PMID 31823155
- Hoser M et al. (2008) Sox12 deletion in the mouse reveals nonreciprocal redundancy with the related Sox4 and Sox11 transcription factors. Mol Cell Biol. PMID 18505825
- Zeng L et al. (2008) Structural basis of site-specific histone recognition by the bromodomains of human coactivators PCAF and CBP/p300. Structure. PMID 18400184
- Visconti R et al. (2012) Fcp1-dependent dephosphorylation is required for M-phase-promoting factor inactivation at mitosis exit. Nat Commun. PMID 22692537
- Chen M et al. (2021) Mutation pattern and genotype-phenotype correlations of SETD2 in neurodevelopmental disorders. Eur J Med Genet. PMID 33766796
- Carvalho S et al. (2013) Histone methyltransferase SETD2 coordinates FACT recruitment with nucleosome dynamics during transcription. Nucleic Acids Res. PMID 23325844
- Savage SA et al. (2008) TINF2, a component of the shelterin telomere protection complex, is mutated in dyskeratosis congenita. Am J Hum Genet. PMID 18252230
- Tsunaka Y et al. (2016) Integrated molecular mechanism directing nucleosome reorganization by human FACT. Genes Dev. PMID 26966247
- Sekulic N et al. (2010) The structure of (CENP-A-H4)(2) reveals physical features that mark centromeres. Nature. PMID 20739937
- Zhang T et al. (2018) A variant NuRD complex containing PWWP2A/B excludes MBD2/3 to regulate transcription at active genes. Nat Commun. PMID 30228260
- Sigurdsson S et al. (2002) Homologous DNA pairing by human recombination factors Rad51 and Rad54. J Biol Chem. PMID 12205100
- Wood CM et al. (2005) High-resolution structure of the native histone octamer. Acta Crystallogr Sect F Struct Biol Cryst Commun. PMID 16511091
- Olley G et al. (2018) BRD4 interacts with NIPBL and BRD4 is mutated in a Cornelia de Lange-like syndrome. Nat Genet. PMID 29379197
- Nahas LD et al. (2024) Genomic insights and advanced machine learning: characterizing autism spectrum disorder biomarkers and genetic interactions. Metab Brain Dis. PMID 38153584
- Fabregat A et al. (2018) Reactome diagram viewer: data structures and strategies to boost performance. Bioinformatics. PMID 29186351
- Brackertz M et al. (2002) Two highly related p66 proteins comprise a new family of potent transcriptional repressors interacting with MBD2 and MBD3. J Biol Chem. PMID 12183469
- Goodfellow SJ et al. (2013) Basic mechanisms in RNA polymerase I transcription of the ribosomal RNA genes. Subcell Biochem. PMID 23150253
- Wu Y et al. (2023) A novel SETD2 variant causing global development delay without overgrowth in a Chinese 3-year-old boy. Front Genet. PMID 37025455
- Zhao B et al. (2008) TEAD mediates YAP-dependent gene induction and growth control. Genes Dev. PMID 18579750
- Edvardson S et al. (2017) Heterozygous De Novo UBTF Gain-of-Function Variant Is Associated with Neurodegeneration in Childhood. Am J Hum Genet. PMID 28777933
- Pilyugin M et al. (2009) Phosphorylation-mediated control of histone chaperone ASF1 levels by Tousled-like kinases. PLoS One. PMID 20016786
- Cavanaugh AH et al. (2002) Rrn3 phosphorylation is a regulatory checkpoint for ribosome biogenesis. J Biol Chem. PMID 12015311
- Hempel A et al. (2016) Deletions and de novo mutations of SOX11 are associated with a neurodevelopmental disorder with features of Coffin-Siris syndrome. J Med Genet. PMID 26543203
- Schneider A et al. (2009) Novel SOX2 mutations and genotype-phenotype correlation in anophthalmia and microphthalmia. Am J Med Genet A. PMID 19921648
- Liu CP et al. (2012) Structure of the variant histone H3.3-H4 heterodimer in complex with its chaperone DAXX. Nat Struct Mol Biol. PMID 23142979
- Chen X et al. (2022) Structures of +1 nucleosome-bound PIC-Mediator complex. Science. PMID 36201575
- Koide R et al. (1999) A neurological disease caused by an expanded CAG trinucleotide repeat in the TATA-binding protein gene: a new polyglutamine disease? Hum Mol Genet. PMID 10484774
- Chapman JR et al. (2012) BRCA1-associated exclusion of 53BP1 from DNA damage sites underlies temporal control of DNA repair. J Cell Sci. PMID 22553214
- Wang H et al. (2015) Structure of the quaternary complex of histone H3-H4 heterodimer with chaperone ASF1 and the replicative helicase subunit MCM2. Protein Cell. PMID 26186914
- Takahashi K et al. (2007) Induction of pluripotent stem cells from adult human fibroblasts by defined factors. Cell. PMID 18035408
- Hacker KE et al. (2016) Structure/Function Analysis of Recurrent Mutations in SETD2 Protein Reveals a Critical and Conserved Role for a SET Domain Residue in Maintaining Protein Stability and Histone H3 Lys-36 Trimethylation. J Biol Chem. PMID 27528607
- Nakamura K et al. (2001) SCA17, a novel autosomal dominant cerebellar ataxia caused by an expanded polyglutamine in TATA-binding protein. Hum Mol Genet. PMID 11448935
- O'Roak BJ et al. (2012) Multiplex targeted sequencing identifies recurrently mutated genes in autism spectrum disorders. Science. PMID 23160955
- Ogryzko VV et al. (1996) The transcriptional coactivators p300 and CBP are histone acetyltransferases. Cell. PMID 8945521
- Morozumi Y et al. (2016) Atad2 is a generalist facilitator of chromatin dynamics in embryonic stem cells. J Mol Cell Biol. PMID 26459632
- Lumish HS et al. (2015) Brief Report: SETD2 Mutation in a Child with Autism, Intellectual Disabilities and Epilepsy. J Autism Dev Disord. PMID 26084711
- Pathare GR et al. (2020) Structural mechanism of cGAS inhibition by theÂ nucleosome. Nature. PMID 32911482
- Xi ZQ et al. (2007) Extracellular signal-regulated protein kinase in human intractable epilepsy. Eur J Neurol. PMID 17662006
- Sandoz J et al. (2019) Functional interplay between TFIIH and KAT2A regulates higher-order chromatin structure and class II gene expression. Nat Commun. PMID 30894545
- Stewart GS et al. (2009) The RIDDLE syndrome protein mediates a ubiquitin-dependent signaling cascade at sites of DNA damage. Cell. PMID 19203578
- Reijnders MRF et al. (2018) De Novo and Inherited Loss-of-Function Variants in TLK2: Clinical and Genotype-Phenotype Evaluation of a Distinct Neurodevelopmental Disorder. Am J Hum Genet. PMID 29861108
- Toro C et al. (2018) A recurrent de novo missense mutation in UBTF causes developmental neuroregression. Hum Mol Genet. PMID 29300972
- Das C et al. (2014) Binding of the histone chaperone ASF1 to the CBP bromodomain promotes histone acetylation. Proc Natl Acad Sci U S A. PMID 24616510
- . PMID 24843002
- Andreu-Agullo C et al. (2011) Ars2 maintains neural stem-cell identity through direct transcriptional activation of Sox2. Nature. PMID 22198669
- Zhang H et al. (2009) TEAD transcription factors mediate the function of TAZ in cellgrowth and epithelial-mesenchymal transition. J Biol Chem. PMID 19324877
- Wilson MD et al. (2016) The structural basis of modified nucleosome recognition by 53BP1. Nature. PMID 27462807
- Roelfsema JH et al. (2005) Genetic heterogeneity in Rubinstein-Taybi syndrome: mutations in both the CBP and EP300 genes cause disease. Am J Hum Genet. PMID 15706485
- Bhattaram P et al. (2010) Organogenesis relies on SoxC transcription factors for the survival of neural and mesenchymal progenitors. Nat Commun. PMID 20596238
- Baple EL et al. (2014) Hypomorphic PCNA mutation underlies a human DNA repair disorder. J Clin Invest. PMID 24911150
- Chen X et al. (2021) Structural insights into preinitiation complex assembly on core promoters. Science. PMID 33795473
- Yang X et al. (2020) Exome sequencing improves genetic diagnosis of fetal increased nuchal translucency. Prenat Diagn. PMID 32668055
- Louder RK et al. (2016) Structure of promoter-bound TFIID and model of human pre-initiation complex assembly. Nature. PMID 27007846
- Guo Y et al. (2014) Inherited bone marrow failure associated with germline mutation of ACD, the gene encoding telomere protein TPP1. Blood. PMID 25205116
- Dy P et al. (2008) The three SoxC proteins--Sox4, Sox11 and Sox12--exhibit overlapping expression patterns and molecular properties. Nucleic Acids Res. PMID 18403418
- Richardson RT et al. (2006) Nuclear autoantigenic sperm protein (NASP), a linker histone chaperone that is required for cell proliferation. J Biol Chem. PMID 16728391
- Tessadori F et al. (2022) Recurrent de novo missense variants across multiple histone H4 genes underlie a neurodevelopmental syndrome. Am J Hum Genet. PMID 35202563
- Okuwaki M et al. (2010) Functional characterization of human nucleosome assembly protein 1-like proteins as histone chaperones. Genes Cells. PMID 20002496
- Bao X et al. (2019) Glutarylation of Histone H4 Lysine 91 Regulates Chromatin Dynamics. Mol Cell. PMID 31542297
- Friedrich JK et al. (2005) TBP-TAF complex SL1 directs RNA polymerase I pre-initiation complex formation and stabilizes upstream binding factor at the rDNA promoter. J Biol Chem. PMID 15970593